Organism: Arabidopsis thaliana
Source: AraCyc 15.0

Steps:
1. UDP-α-D-xylose <=> UDP-β-L-arabinopyranose (EC 5.1.3.5)
   enzyme: UDP-arabinose 4-epimerase, encoded by UGE1 (AT1G12780.1), AT3G28530.1, UGE3 (AT1G63180.1), AT2G34850.1, UGE2 (AT4G23920.1), AT5G44480.1, AT4G20460.1, UGE4 (AT1G64440.1), UGE5 (AT4G10960.1); evidence: computational
   enzyme: UDP-D-xylose 4-epimerase, encoded by MUR4 (AT1G30620.1); Km UDP-α-D-xylose 1500 µM, UDP-L-arabinose 500 µM; evidence: experimental, PMID 12566589, 5483919

Genes (10): UGE1, AT3G28530, UGE3, MEE25, MUR4, UGE2, DUR, AT4G20460, RHD1, UGE5

The pathway described above is: UDP-L-arabinose biosynthesis I (from UDP-xylose)

Identifier: PWY-63
Synonyms: UDP-L-arabinose biosynthesis (de novo synthesis)
Pathway class: UDP-sugar Biosynthesis
Part of: UDP-sugars interconversion
Linked pathways: UDP-α-D-xylose -> UDP-D-xylose biosynthesis
Evidence: experimental
References: PMID 10517829, 15134748, 12566589, 192218, 5483919, 192219, 13821949

Summary:
General Information: L-Arabinose, the 4-epimer of D-xylose, is a monosaccharide found primarily in plants. It is mainly present in cell wall polymers such as pectic (rhamnogalacturonan I, rhamnogalacturonan II) and hemicellulosic (xylan, xyloglucan) components, as well as in the glycosyl-moieties of proteins such as arabinogalactan proteins and extensions [PMID 10517829, 10640355]. Although little is known of the incorporation of arabinose into these polymers or the contribution of the arabinosyl-substituents to the functions of the wall polymers, it has been demonstrated that arabinose-containing polymers are derived from UDP-L-arabinose, the activated sugar used by arabinosyltransferases.

The formation of UDP-L-arabinose occurs via two routes: a) the de novo synthesis route (this pathway) involves the epimerisation of UDP-D-xylose by a UDP-D-xylose 4-epimerase, and b) a salvage pathway leading to the formation of UDP-L-arabinose from free arabinose (UDP-L-arabinose biosynthesis II (from L-arabinose)). 

Key Notes on the Enzymes: Few UDP-D-xylose 4-epimerases have been described in the literature although this enzymatic activity has been described for several plants [PMID 192218, 192219, 13821949, 5483919]. One has been purified from wheat germ extract. When the enzymatic activity of this enzyme was tested, the reversible conversion of UDP-L-arabinose (UDP-L-Ara) to UDP-D-xylose (UDP-D-Xyl) was achieved with an equilibrium constant of 1.25 [PMID 5483919]. More recently, the Arabidopsis thaliana MUR4 mutant was described which was shown to be affected in its ability to epimerize UDP-D-Xyl to UDP-L-Ara [PMID 10517829, 12566589]. Although the MUR4 protein was expressed in transgenic yeast cells and shown to possess UDP-D-xylose 4-epimerase activity, the corresponding enzyme has not yet been fully purified.
